3-hydroxyflavone
Rattus norvegicus, Comparative Toxicogenomics Database, MeSH C041477

3-hydroxyflavone results in increased activity of protein:
- Nr1i2 (PMID 26238175)
